# References for The Hybrid Pyridine-Pyridone Foldamer Channel (HPPFC) Family (TC 1.D.179)

Shen, J., R. Ye, Z. Liu, and H. Zeng. (2022). Hybrid Pyridine-Pyridone Foldamer Channels as M2-Like Artificial Proton Channels. Angew Chem Int Ed Engl. [Epub: Ahead of Print]